Protein: CUL3
Species: Saccharomyces cerevisiae S288C
Database: Gene Ontology annotations (SGD)
Regulator gene: S000003235, cullin CUL3

Targets (1):
- RAD4 (S000000964), Rad4p: target of ubiquitin-protein transferase activity, direct assay, during or as part of cellular response to UV, PMID 16675952
